ModelSEED biochemistry: EC 4.3.99

6 reactions.

rxn26438 | 7-carboxy-7-deazaguanine synthase | S-Adenosyl-L-methionine + 2 H+ + 6-Carboxy-5,6,7,8-tetrahydropterin => NH3 + L-Methionine + 5'-Deoxyadenosine + 7-Carboxy-7-carbaguanine | EC 4.3.99.-; MetaCyc RXN0-6575; also called CDG synthase; QueE; not balanced as written (CI:-2)
rxn45685 | unnamed reaction | Avenic acid A => H2O + H+ + 2'-Deoxymugineic acid | EC 4.3.99.-; MetaCyc RXN-18075
rxn16351 | carboxybiotinyl-[protein] carboxy-lyase | H+ + Carboxybiotinyl-[protein] <=> CO2 + Biotinyl-[protein] | EC 4.3.99.2; KEGG R09509
rxn25832 | carboxybiotinyl-[protein] carboxy-lyase | H+ [inside] + Na+ [inside] + Carboxylated-Biotinylated-MadF-Proteins [inside] <=> CO2 [inside] + Na+ [outside] + Biotinylated-MadF-Proteins [inside] | EC 4.3.99.2, 7.2.4.1; MetaCyc RXN-9777; also called MadB; carboxybiotin decarboxylase; carboxybiotin protein decarboxylase
rxn39964 | 6-carboxy-5,6,7,8-tetrahydropterin ammonia-lyase | H+ + 6-Carboxy-5,6,7,8-tetrahydropterin => NH3 + 7-Carboxy-7-carbaguanine | EC 4.3.99.3; KEGG R10002; MetaCyc RXN0-6575; Rhea 27974, 27975, 27976, 27977
rxn40127 | choline trimethylamine-lyase (acetaldehyde-forming) | Acetaldehyde + (CH3)3N => Choline | EC 4.3.99.4; KEGG R10285; MetaCyc RXN-13946; Rhea 35095, 35096, 35097, 35098